S-Adenosyl-4-methylthio-2-oxobutanoate
KEGG compound C04425
Also called: S-Adenosyl-4-(methylsulfanyl)-2-oxobutanoate

Properties:
- Formula: C15H20N5O6S
- Exact mass: 398.1134
- Mol weight: 398.42

Reactions:
- S-Adenosyl-L-methionine + 8-Amino-7-oxononanoate <=> S-Adenosyl-4-methylthio-2-oxobutanoate + 7,8-Diaminononanoate (R03231, EC 2.6.1.62)

Cross-references:
- PubChem: 7057
- NIKKAJI: J2.751.123F
